iECIAI1_1343: Cofactor and Prosthetic Group Biosynthesis
Organism: Escherichia coli IAI1
228 reactions and 180 genes.
The model file names no subsystems; reactions are grouped by the subsystem or pathway that their identifiers have in BiGG, VMH, KEGG or MetaCyc, so a group may be only a fragment of its pathway.

reaction | equation | compartment | EC | gene rule | PMID
Acyl-carrier protein synthase | Apoprotein + CoA -> Acyl carrier protein + H+ + Adenosine 3',5'-bisphosphate | cytosol | 2.7.8.7 | acpT or acpS | -
4-amino-4-deoxychorismate synthase | Chorismate + L-Glutamine -> 4-amino-4-deoxychorismate + L-Glutamate | cytosol | 2.6.1.85 | pabA and pabB | -
4-aminobenzoate synthase | 4-amino-4-deoxychorismate -> 4-Aminobenzoate + H+ + Pyruvate | cytosol | 4.1.3.38 | pabC | -
Dihydropteroate synthase | 4-Aminobenzoate + 6-hydroxymethyl-dihydropterin pyrophosphate -> Dihydropteroate + Diphosphate | cytosol | 2.5.1.15 | folP | -
Dihydrofolate synthase | ATP C10H12N5O13P3 + Dihydropteroate + L-Glutamate -> ADP C10H12N5O10P2 + 7,8-Dihydrofolate + H+ + Phosphate | cytosol | 6.3.2.12, 6.3.2.17 | folC | -
Dihydrofolate reductase | 7,8-Dihydrofolate + H+ + NADPH <-> NADP+ + 5,6,7,8-Tetrahydrofolate | cytosol | 1.5.1.3 | folM or folA | -
1-deoxy-D-xylulose 5-phosphate synthase | Glyceraldehyde 3-phosphate + H+ + Pyruvate -> CO2 + 1-deoxy-D-xylulose 5-phosphate | cytosol | 2.2.1.7 | dxs | -
1-deoxy-D-xylulose reductoisomerase | 1-deoxy-D-xylulose 5-phosphate + H+ + NADPH -> 2-C-methyl-D-erythritol 4-phosphate + NADP+ | cytosol | 1.1.1.267 | dxr | -
2-C-methyl-D-erythritol 4-phosphate cytidylyltransferase | 2-C-methyl-D-erythritol 4-phosphate + CTP C9H12N3O14P3 + H+ -> 4-(cytidine 5'-diphospho)-2-C-methyl-D-erythritol + Diphosphate | cytosol | 2.7.7.60 | ispD | -
4-(cytidine 5'-diphospho)-2-C-methyl-D-erythritol kinase | 4-(cytidine 5'-diphospho)-2-C-methyl-D-erythritol + ATP C10H12N5O13P3 -> 2-phospho-4-(cytidine 5'-diphospho)-2-C-methyl-D-erythritol + ADP C10H12N5O10P2 + H+ | cytosol | 2.7.1.148 | ispE | -
2-C-methyl-D-erythritol 2,4-cyclodiphosphate synthase | 2-phospho-4-(cytidine 5'-diphospho)-2-C-methyl-D-erythritol -> 2-C-methyl-D-erythritol 2,4-cyclodiphosphate + CMP C9H12N3O8P | cytosol | 4.6.1.12 | ispF | -
2C-methyl-D-erythritol 2,4 cyclodiphosphate dehydratase | 2-C-methyl-D-erythritol 2,4-cyclodiphosphate + 2 Flavodoxin reduced + H+ -> 2 Flavodoxin semi oxidized + 1-hydroxy-2-methyl-2-(E)-butenyl 4-diphosphate + H2O | cytosol | - | (fldB and ispG) or (fldA and ispG) | -
1-hydroxy-2-methyl-2-(E)-butenyl 4-diphosphate reductase (dmpp) | 1-hydroxy-2-methyl-2-(E)-butenyl 4-diphosphate + H+ + NADH -> Dimethylallyl diphosphate + H2O + NAD+ | cytosol | 1.17.1.2 | ispH | -
Dimethylallyltranstransferase | Dimethylallyl diphosphate + Isopentenyl diphosphate -> Geranyl diphosphate + Diphosphate | cytosol | 2.5.1.1 | ispA | -
Geranyltranstransferase | Geranyl diphosphate + Isopentenyl diphosphate -> Farnesyl diphosphate + Diphosphate | cytosol | 2.5.1.10 | ispA | -
Heme O synthase | Farnesyl diphosphate + H2O + Protoheme C34H30FeN4O4 -> Heme O C49H56FeN4O5 + Diphosphate | cytosol | 2.5.1.- | cyoE | -
Octaprenyl pyrophosphate synthase | Farnesyl diphosphate + 5 Isopentenyl diphosphate -> All-trans-Octaprenyl diphosphate + 5 Diphosphate | cytosol | 2.5.1.90 | ispB | -
1,4-dihydroxy-2-naphthoate octaprenyltransferase | 1,4-Dihydroxy-2-naphthoate + H+ + All-trans-Octaprenyl diphosphate -> 2-Demethylmenaquinol 8 + CO2 + Diphosphate | cytosol | 2.5.1.74 | menA | -
S-adenosylmethione:2-demthylmenaquinole methyltransferase (menaquinone 8) | 2-Demethylmenaquinol 8 + S-Adenosyl-L-methionine -> S-Adenosyl-L-homocysteine + H+ + Menaquinol 8 | cytosol | 2.1.1.163 | ubiE | -
Hydroxybenzoate octaprenyltransferase | 4-Hydroxybenzoate + All-trans-Octaprenyl diphosphate -> 3-Octaprenyl-4-hydroxybenzoate + Diphosphate | cytosol | 2.5.1.39 | ubiA | -
Octaprenyl-hydroxybenzoate decarboxylase | 3-Octaprenyl-4-hydroxybenzoate + H+ -> 2-Octaprenylphenol + CO2 | cytosol | 4.1.1.98 | ubiD and ubiX | -
2-Octaprenylphenol hydroxylase | 2-Octaprenylphenol + 0.5 O2 -> 2-Octaprenyl-6-hydroxyphenol | cytosol | - | ubiB | -
2-octaprenyl-6-hydroxyphenol methylase | 2-Octaprenyl-6-hydroxyphenol + S-Adenosyl-L-methionine -> 2-Octaprenyl-6-methoxyphenol + S-Adenosyl-L-homocysteine + H+ | cytosol | 2.1.1.222 | ubiG | -
2-octaprenyl-6-methoxyphenol hydroxylase | 2-Octaprenyl-6-methoxyphenol + 0.5 O2 -> 2-Octaprenyl-6-methoxy-1,4-benzoquinol | cytosol | - | ubiH | -
2-Octaprenyl-6-methoxy-benzoquinol methylase | 2-Octaprenyl-6-methoxy-1,4-benzoquinol + S-Adenosyl-L-methionine -> 2-Octaprenyl-3-methyl-6-methoxy- 1,4-benzoquinol + S-Adenosyl-L-homocysteine + H+ | cytosol | 2.1.1.201 | ubiE | -
2-Octaprenyl-3-methyl-6-methoxy-1,4-benzoquinol hydroxylase | 2-Octaprenyl-3-methyl-6-methoxy- 1,4-benzoquinol + 0.5 O2 -> 2-Octaprenyl-3-methyl-5-hydroxy-6-methoxy-1,4-benzoquinol | cytosol | - | ubiF | -
3-Dimethylubiquinonol 3-methyltransferase | 2-Octaprenyl-3-methyl-5-hydroxy-6-methoxy-1,4-benzoquinol + S-Adenosyl-L-methionine -> S-Adenosyl-L-homocysteine + H+ + Ubiquinol-8 | cytosol | 2.1.1.64 | ubiG | -
2-Octaprenyl-3-methyl-6-methoxy-1,4-benzoquinol hydroxylase (anaerobic) | 2-Octaprenyl-3-methyl-6-methoxy- 1,4-benzoquinol + 2 ATP C10H12N5O13P3 + 3 H2O + NAD+ -> 2-Octaprenyl-3-methyl-5-hydroxy-6-methoxy-1,4-benzoquinol + 2 ADP C10H12N5O10P2 + 3 H+ + NADH + 2 Phosphate | cytosol | - | - | -
2-octaprenyl-6-methoxyphenol hydroxylase (anaerobic) | 2-Octaprenyl-6-methoxyphenol + 2 ATP C10H12N5O13P3 + 3 H2O + NAD+ -> 2-Octaprenyl-6-methoxy-1,4-benzoquinol + 2 ADP C10H12N5O10P2 + 3 H+ + NADH + 2 Phosphate | cytosol | - | - | -
2-Octaprenylphenol hydroxylase (anaerobic) | 2-Octaprenylphenol + 2 ATP C10H12N5O13P3 + 3 H2O + NAD+ -> 2-Octaprenyl-6-hydroxyphenol + 2 ADP C10H12N5O10P2 + 3 H+ + NADH + 2 Phosphate | cytosol | - | - | -
Undecaprenyl diphosphate synthase | Farnesyl diphosphate + 8 Isopentenyl diphosphate -> 8 Diphosphate + Undecaprenyl diphosphate | cytosol | 2.5.1.31 | ispU | -
Isopentenyl-diphosphate D-isomerase | Isopentenyl diphosphate <-> Dimethylallyl diphosphate | cytosol | 5.3.3.2 | idi | -
1-hydroxy-2-methyl-2-(E)-butenyl 4-diphosphate reductase (ipdp) | 1-hydroxy-2-methyl-2-(E)-butenyl 4-diphosphate + H+ + NADH -> H2O + Isopentenyl diphosphate + NAD+ | cytosol | 1.17.1.2 | ispH | -
2C-methyl-D-erythritol 2,4 cyclodiphosphate dehydratase | 2-C-methyl-D-erythritol 2,4-cyclodiphosphate + NADH -> 1-hydroxy-2-methyl-2-(E)-butenyl 4-diphosphate + H2O + NAD+ | cytosol | - | ispG | -
Pyridoxine 5'-phosphate synthase | 1-deoxy-D-xylulose 5-phosphate + NAD+ + O-Phospho-4-hydroxy-L-threonine -> CO2 + 2 H2O + H+ + NADH + Pyridoxine 5'-phosphate + Phosphate | cytosol | - | pdxA and pdxJ | -
Pyridoxine 5'-phosphate oxidase (anaerboic | NAD+ + Pyridoxine 5'-phosphate -> H+ + NADH + Pyridoxal 5'-phosphate | cytosol | - | - | -
D-alanine transaminase | D-Alanine + Pyridoxal 5'-phosphate -> Pyridoxamine 5'-phosphate + Pyruvate | cytosol | - | glyA or ltaE | -
Hypothetical enyme | H2O + Pyridoxamine 5'-phosphate -> Phosphate + Pyridoxamine | cytosol | 3.1.3.74 | - | -
Pyridoxamine kinase | ATP C10H12N5O13P3 + Pyridoxamine -> ADP C10H12N5O10P2 + H+ + Pyridoxamine 5'-phosphate | cytosol | 2.7.1.35 | pdxK | -
Pyridoxamine 5'-phosphate oxidase | H2O + O2 + Pyridoxamine 5'-phosphate -> Hydrogen peroxide + Ammonium + Pyridoxal 5'-phosphate | cytosol | 1.4.3.5 | pdxH | -
Alanine transaminase | L-Alanine + Pyridoxal 5'-phosphate -> Pyridoxamine 5'-phosphate + Pyruvate | cytosol | - | ltaE or glyA | -
Pyridoxal 5-phosphate phosphatase | H2O + Pyridoxal 5'-phosphate -> Phosphate + Pyridoxal | cytosol | 3.1.3.74 | cof or yigL or ybhA | -
Pyridoxal kinase | ATP C10H12N5O13P3 + Pyridoxal -> ADP C10H12N5O10P2 + H+ + Pyridoxal 5'-phosphate | cytosol | 2.7.1.35 | pdxY or pdxK | -
Pyridoxine 5'-phosphate oxidase | O2 + Pyridoxine 5'-phosphate -> Hydrogen peroxide + Pyridoxal 5'-phosphate | cytosol | 1.4.3.5 | pdxH | -
Pyridoxine 5-phosphate phosphatase | H2O + Pyridoxine 5'-phosphate -> Phosphate + Pyridoxine | cytosol | 3.1.3.74 | ybhA | -
Pyridoxine kinase | ATP C10H12N5O13P3 + Pyridoxine -> ADP C10H12N5O10P2 + H+ + Pyridoxine 5'-phosphate | cytosol | 2.7.1.35 | pdxK | -
Thiazole phosphate synthesis | ATP C10H12N5O13P3 + Dehydroglycine + 1-deoxy-D-xylulose 5-phosphate + H+ + IscS with bound sulfur + NADPH -> 4-Methyl-5-(2-phosphoethyl)-thiazole + AMP C10H12N5O7P + CO2 + 2 H2O + IscS sulfur acceptor protein + NADP+ + Diphosphate | cytosol | - | iscS and thiF and thiH and thiI and thiS | -
Thiamine-phosphate diphosphorylase | 2-Methyl-4-amino-5-hydroxymethylpyrimidine diphosphate + 4-Methyl-5-(2-phosphoethyl)-thiazole + H+ -> Diphosphate + Thiamin monophosphate | cytosol | 2.5.1.3 | thiE | -
Thiamine-phosphate kinase | ATP C10H12N5O13P3 + Thiamin monophosphate -> ADP C10H12N5O10P2 + Thiamine diphosphate | cytosol | 2.7.4.16 | thiL | -
Thiamin pyrophosphatase | H2O + Thiamine diphosphate -> H+ + Phosphate + Thiamin monophosphate | cytosol | 3.6.1.-, 3.6.1.15 | ymfB | -
ThDP adenylyl transferase | ADP C10H12N5O10P2 + H+ + Thiamine diphosphate -> Adenosine thiamine triphosphate + Phosphate | cytosol | 2.7.7 | - | -
ISC Cysteine desulfuration | L-Cysteine + IscS sulfur acceptor protein -> L-Alanine + IscS with bound sulfur | cytosol | - | iscS | -
8-amino-7-oxononanoate synthase | L-Alanine + Pimeloyl-[acyl-carrier protein] -> 8-Amino-7-oxononanoate + Acyl carrier protein + CO2 | cytosol | 2.3.1.47 | bioF | -
Adenosylmethionine-8-amino-7-oxononanoate transaminase | 8-Amino-7-oxononanoate + S-Adenosyl-L-methionine <-> S-Adenosyl-4-methylthio-2-oxobutanoate + 7,8-Diaminononanoate | cytosol | 2.6.1.62 | bioA | -
Dethiobiotin synthase | ATP C10H12N5O13P3 + CO2 + 7,8-Diaminononanoate -> ADP C10H12N5O10P2 + Dethiobiotin + 3 H+ + Phosphate | cytosol | 6.3.3.3 | bioD | -
Biotin synthase | [2Fe-2S] iron-sulfur cluster + S-Adenosyl-L-methionine + Dethiobiotin -> [2Fe-1S] desulfurated iron-sulfur cluster + Biotin + 5'-Deoxyadenosine + H+ + L-Methionine | cytosol | - | bioB | -
ISC [2Fe-2S] regeneration | [2Fe-1S] desulfurated iron-sulfur cluster + IscS with bound sulfur + IscU scaffold protein -> 4 H+ + IscS sulfur acceptor protein + IscU with bound [2Fe-2S] cluster | cytosol | - | iscS and iscU | -
ISC [2Fe-2S] Synthesis II | FADH2 + 2 Fe2+ + 2 IscS with bound sulfur + IscU with bound [2Fe-2S] cluster -> FAD + 6 H+ + 2 IscS sulfur acceptor protein + IscU with two bound [2Fe-2S] clusters | cytosol | - | cyaY and iscS and iscU | -
ISC [4Fe-4S] Reduction | FADH2 + 2 H+ + IscU with two bound [2Fe-2S] clusters -> FAD + IscU with bound [4Fe-4S] cluster | cytosol | - | iscU | -
ISC [4Fe-4S] Transfer | 4 H+ + IscU with bound [4Fe-4S] cluster -> [4Fe-4S] iron-sulfur cluster + IscU scaffold protein | cytosol | - | iscA and iscU | -
Iron-sulfur cluster damage (peroxide, spontaneous) | 2 [4Fe-4S] iron-sulfur cluster + Hydrogen peroxide + 2 H+ -> 2 [3Fe-4S] damaged iron-sulfur cluster + 2 Iron (Fe3+) + 2 H2O | cytosol | - | none (spontaneous) | -
Iron-sulfur cluster repair | [3Fe-4S] damaged iron-sulfur cluster + Fe2+ -> [4Fe-4S] iron-sulfur cluster | cytosol | - | ytfE | -
Iron-sulfur cluster damage (nitrous oxide, spontaneous) | 2 [4Fe-4S] iron-sulfur cluster + 2 H+ + 2 Nitric oxide -> 2 [3Fe-4S] damaged iron-sulfur cluster + 2 Iron (Fe3+) + H2O + Nitrous oxide | cytosol | - | none (spontaneous) | -
Fe(III) reduction | FADH2 + 2 Iron (Fe3+) -> FAD + 2 Fe2+ + 2 H+ | cytosol | - | fre | -
Ferrochelatase | Fe2+ + Protoporphyrin -> 2 H+ + Protoheme C34H30FeN4O4 | cytosol | 4.99.1.1 | hemH | -
Sirohydrochlorin ferrochelatase | Fe2+ + Sirohydrochlorin -> 3 H+ + Siroheme C42H36FeN4O16 | cytosol | 4.99.1.4 | cysG | -
ISC [2Fe-2S] Synthesis | FADH2 + 2 Fe2+ + 2 IscS with bound sulfur + IscU scaffold protein -> FAD + 6 H+ + 2 IscS sulfur acceptor protein + IscU with bound [2Fe-2S] cluster | cytosol | - | cyaY and iscS and iscU | -
ISC [2Fe-2S] Transfer | 4 H+ + IscU with bound [2Fe-2S] cluster -> [2Fe-2S] iron-sulfur cluster + IscU scaffold protein | cytosol | - | iscA and iscU | -
SUF [2Fe-2S] Synthesis | ATP C10H12N5O13P3 + FADH2 + 2 Fe2+ + H2O + SufBCD scaffold complex + 2 SufSE with bound sulfur -> ADP C10H12N5O10P2 + FAD + 7 H+ + Phosphate + SufBCD with bound [2Fe-2S] cluster + 2 SufSE sulfur acceptor complex | cytosol | - | cyaY and sufB and sufC and sufD and sufE and sufS | -
SUF [2Fe-2S] Synthesis II | ATP C10H12N5O13P3 + FADH2 + 2 Fe2+ + H2O + SufBCD with bound [2Fe-2S] cluster + 2 SufSE with bound sulfur -> ADP C10H12N5O10P2 + FAD + 7 H+ + Phosphate + SufBCD with two bound [2Fe-2S] clusters + 2 SufSE sulfur acceptor complex | cytosol | - | cyaY and sufB and sufC and sufD and sufE and sufS | -
SUF [4Fe-4S] Reduction | FADH2 + 2 H+ + SufBCD with two bound [2Fe-2S] clusters -> FAD + SufBCD with bound [4Fe-4S] cluster | cytosol | - | sufB and sufC and sufD | -
SUF [4Fe-4S] Transfer | 4 H+ + SufBCD with bound [4Fe-4S] cluster -> [4Fe-4S] iron-sulfur cluster + SufBCD scaffold complex | cytosol | - | sufA and sufB and sufC and sufD | -
Lipoate synthase | [4Fe-4S] iron-sulfur cluster + 2 S-Adenosyl-L-methionine + H+ + NAD+ + Octanoate (protein bound) -> [2Fe-2S] iron-sulfur cluster + 2 5'-Deoxyadenosine + 2 Fe2+ + Lipoate (protein bound) + 2 L-Methionine + NADH | cytosol | - | lipA | -
5'-deoxyadenosine nuclosidase | 5'-Deoxyadenosine + H2O -> 5'-deoxyribose + Adenine | cytosol | - | pfs | -
SUF [2Fe-2S] regeneration | [2Fe-1S] desulfurated iron-sulfur cluster + ATP C10H12N5O13P3 + H2O + SufBCD scaffold complex + SufSE with bound sulfur -> ADP C10H12N5O10P2 + 5 H+ + Phosphate + SufBCD with bound [2Fe-2S] cluster + SufSE sulfur acceptor complex | cytosol | - | sufB and sufC and sufD and sufE and sufS | -
SUF [2Fe-2S] Transfer | 4 H+ + SufBCD with bound [2Fe-2S] cluster -> [2Fe-2S] iron-sulfur cluster + SufBCD scaffold complex | cytosol | - | sufA and sufB and sufC and sufD | -
SUF Cysteine desulfuration | L-Cysteine + SufSE sulfur acceptor complex -> L-Alanine + SufSE with bound sulfur | cytosol | - | sufE and sufS | -
MoaD sulfuration (nadh, assumed) | IscS with bound sulfur + MoaD Protein with bound AMP + NADH -> AMP C10H12N5O7P + IscS sulfur acceptor protein + MoaD Protein with thiocarboxylate + NAD+ | cytosol | - | iscS and moaD | -
Molybdopterin synthase | Cyclic pyranopterin monophosphate + Copper + 2 MoaD Protein with thiocarboxylate -> 5 H+ + 2 MoaD Protein with carboxylate + Molybdopterin | cytosol | - | moaD and moaE | -
Molybdopterin synthase sulfurylase | ATP C10H12N5O13P3 + H+ + MoaD Protein with carboxylate -> MoaD Protein with bound AMP + Diphosphate | cytosol | - | moeB | -
Molybdopterin adenylyltransferase | ATP C10H12N5O13P3 + H+ + Molybdopterin -> Adenylated molybdopterin + Diphosphate | cytosol | 2.7.7.75 | mogA | -
Bis-molybdenum cofactor synthase | Molybdenum cofactor + Adenylated molybdopterin -> AMP C10H12N5O7P + Bis-molybdenum cofactor + Copper | cytosol | - | moeA | -
Bis-molybdopterin guanine dinucleotide synthase (single GDP) | Bis-molybdenum cofactor + GTP C10H12N5O14P3 + H+ -> Bis-molybdopterin mono-guanine dinucleotide + Diphosphate | cytosol | - | mobA or (mobA and mobB) | -
Bis-molybdopterin guanine dinucleotide synthase | Bis-molybdopterin mono-guanine dinucleotide + GTP C10H12N5O14P3 + H+ -> Bis-molybdopterin guanine dinucleotide + Diphosphate | cytosol | - | mobA or (mobA and mobB) | -
Tungsten bispterin cofactor synthase | Adenylated molybdopterin + Tungsten binding cofactor -> AMP C10H12N5O7P + Tungsten bispterin cofactor + Copper | cytosol | - | moeA | -
Tungsten bispterin guanine dinucleotide synthase (single GDP) | Tungsten bispterin cofactor + GTP C10H12N5O14P3 + H+ -> Tungsten bispterin cofactor mono-guanine dinucleotide + Diphosphate | cytosol | - | mobA or (mobA and mobB) | -
Tungsten bispterin guanine dinucleotide synthase | Tungsten bispterin cofactor mono-guanine dinucleotide + GTP C10H12N5O14P3 + H+ -> Tungsten bispterin cofactor guanine dinucleotide + Diphosphate | cytosol | - | mobA or (mobA and mobB) | -
Molybdenum cofactor synthase | 2 H+ + Molybdate + Adenylated molybdopterin -> AMP C10H12N5O7P + Copper + H2O + Molybdenum cofactor | cytosol | - | moeA | -
Molybdopterin cytidine dinucleotide synthase | CTP C9H12N3O14P3 + H+ + Molybdenum cofactor -> Molybdopterin cytosine dinucleotide + Diphosphate | cytosol | - | ygfJ | -
Molybdopterin guanine dinucleotide synthase | GTP C10H12N5O14P3 + H+ + Molybdenum cofactor -> Molybdopterin guanine dinucleotide + Diphosphate | cytosol | - | mobA or (mobA and mobB) | -
Tungsten pterin cofactor synthase | 2 H+ + Adenylated molybdopterin + Tungstate -> AMP C10H12N5O7P + Copper + H2O + Tungsten binding cofactor | cytosol | - | moeA | -
Thiazole phosphate synthesis | ATP C10H12N5O13P3 + L-Cysteine + 1-deoxy-D-xylulose 5-phosphate + L-Tyrosine -> 4-Hydroxy-benzyl alcohol + 4-Methyl-5-(2-phosphoethyl)-thiazole + L-Alanine + AMP C10H12N5O7P + CO2 + H2O + H+ + Diphosphate | cytosol | - | iscS and thiF and (thiH and thiG) and thiI and thiS | -
Glutamyl-tRNA synthetase | ATP C10H12N5O13P3 + L-Glutamate + TRNA (Glu) -> AMP C10H12N5O7P + L-Glutamyl-tRNA(Glu) + Diphosphate | cytosol | 6.1.1.17, 6.1.1.24 | gltX | -
Glutamyl-tRNA reductase | L-Glutamyl-tRNA(Glu) + H+ + NADPH -> L-Glutamate 1-semialdehyde + NADP+ + TRNA (Glu) | cytosol | 1.2.1.70 | hemA | -
Glutamate-1-semialdehyde aminotransferase | L-Glutamate 1-semialdehyde <-> 5-Amino-4-oxopentanoate | cytosol | 5.4.3.8 | hemL | -
Porphobilinogen synthase | 2 5-Amino-4-oxopentanoate -> 2 H2O + H+ + Porphobilinogen | cytosol | 4.2.1.24 | hemB | -
Hydroxymethylbilane synthase | H2O + 4 Porphobilinogen -> Hydroxymethylbilane + 4 Ammonium | cytosol | 2.5.1.61, 4.3.1.8 | hemC | -
Uroporphyrinogen-III synthase | Hydroxymethylbilane -> H2O + Uroporphyrinogen III | cytosol | 4.2.1.75 | hemD | -
Uroporphyrinogen methyltransferase | 2 S-Adenosyl-L-methionine + Uroporphyrinogen III -> 2 S-Adenosyl-L-homocysteine + Dihydrosirohydrochlorin + H+ | cytosol | 2.1.1.107 | hemX or cysG | -
Sirohydrochlorin dehydrogenase (NAD) | Dihydrosirohydrochlorin + NAD+ -> H+ + NADH + Sirohydrochlorin | cytosol | 1.3.1.76 | cysG | -
Sirohydrochlorin cobaltochelatase | Co2+ + Dihydrosirohydrochlorin -> Cobalt-precorrin-2 + 2 H+ | cytosol | 4.99.1.3 | cysG | -
Uroporphyrinogen decarboxylase (uroporphyrinogen III) | 4 H+ + Uroporphyrinogen III -> 4 CO2 + Coproporphyrinogen III | cytosol | 4.1.1.37 | hemE | -
Coproporphyrinogen oxidase (O2 required) | Coproporphyrinogen III + 2 H+ + O2 -> 2 CO2 + 2 H2O + Protoporphyrinogen IX | cytosol | 1.3.3.3 | hemF | -
Protoporphyrinogen oxidase (aerobic) | 1.5 O2 + Protoporphyrinogen IX -> 3 H2O + Protoporphyrin | cytosol | 1.3.3.4 | hemG | -
Protoporphyrinogen oxidase (anaerobic) | 3 Fumarate + Protoporphyrinogen IX -> Protoporphyrin + 3 Succinate | cytosol | 1.3.3.4 | hemG | -
Oxygen Independent coproporphyrinogen-III oxidase | 2 S-Adenosyl-L-methionine + Coproporphyrinogen III -> 2 CO2 + 2 5'-Deoxyadenosine + 2 L-Methionine + Protoporphyrinogen IX | cytosol | 1.3.98.3, 1.3.99.22 | hemN | -
O-Phospho-4-hydroxy-L-threonine:2-oxoglutarate aminotransferase | L-Glutamate + 2-Oxo-3-hydroxy-4-phosphobutanoate <-> 2-Oxoglutarate + O-Phospho-4-hydroxy-L-threonine | cytosol | 2.6.1.52 | serC | -
2-succinyl-5-enolpyruvyl-6-hydroxy-3-cyclohexene-1-carboxylate synthase | 2-Oxoglutarate + H+ + Isochorismate -> 2-succinyl-5-enolpyruvyl-6-hydroxy-3-cyclohexene-1-carboxylate + CO2 | cytosol | 2.2.1.9 | menD | -
2-succinyl-6-hydroxy-2,4-cyclohexadiene 1-carboxylate synthase | 2-succinyl-5-enolpyruvyl-6-hydroxy-3-cyclohexene-1-carboxylate -> 2-Succinyl-6-hydroxy-2,4-cyclohexadiene-1-carboxylate + Pyruvate | cytosol | 4.2.99.20 | yfbB | -
O-succinylbenzoate-CoA synthase | 2-Succinyl-6-hydroxy-2,4-cyclohexadiene-1-carboxylate -> H2O + O-Succinylbenzoate | cytosol | 4.2.1.113 | menC | -
O-succinylbenzoate-CoA ligase | ATP C10H12N5O13P3 + CoA + O-Succinylbenzoate -> AMP C10H12N5O7P + Diphosphate + O-Succinylbenzoyl-CoA | cytosol | 6.2.1.26 | menE | -
1,4-dihydroxy-2-napthoyl-CoA synthase | H+ + O-Succinylbenzoyl-CoA -> 1,4-dihydroxy-2-napthoyl-CoA + H2O | cytosol | - | menB | -
1,4-dihydroxy-2-napthoyl-CoA thioesterase | 1,4-dihydroxy-2-napthoyl-CoA + H2O -> CoA + 1,4-Dihydroxy-2-naphthoate + H+ | cytosol | - | ybgC | -
Naphthoate synthase | O-Succinylbenzoyl-CoA -> CoA + 1,4-Dihydroxy-2-naphthoate | cytosol | 4.1.3.36 | menB | -
4-Hydroxy-L-threonine synthase | H2O + O-Phospho-4-hydroxy-L-threonine -> 4-Hydroxy-L-threonine + Phosphate | cytosol | 4.2.3.1 | thrC | -
4-Hydroxy-L-threonine kinase | 4-Hydroxy-L-threonine + ATP C10H12N5O13P3 -> ADP C10H12N5O10P2 + H+ + O-Phospho-4-hydroxy-L-threonine | cytosol | 2.7.1 | thrB | -
Gamma-glutamylcysteine synthetase | ATP C10H12N5O13P3 + L-Cysteine + L-Glutamate -> ADP C10H12N5O10P2 + Gamma-L-Glutamyl-L-cysteine + H+ + Phosphate | cytosol | 6.3.2.2 | gshA | -
Glutathione synthetase | ATP C10H12N5O13P3 + Gamma-L-Glutamyl-L-cysteine + Glycine -> ADP C10H12N5O10P2 + Reduced glutathione + H+ + Phosphate | cytosol | 6.3.2.3 | gshB | -
Glutathione oxidoreductase | Oxidized glutathione + H+ + NADPH <-> 2 Reduced glutathione + NADP+ | cytosol | 1.8.1.7 | gor | -
Formaldehyde glutathione ligase (spontaneous) | Formaldehyde + Reduced glutathione <-> Hydroxymethylglutathione | cytosol | 4.4.1.22 | none (spontaneous) | -
Formaldehyde dehydrogenase | Hydroxymethylglutathione + NAD+ <-> S-Formylglutathione + H+ + NADH | cytosol | 1.1.1.284 | frmA | -
S-Formylglutathione hydralase | S-Formylglutathione + H2O -> Formate + Reduced glutathione + H+ | cytosol | 3.1.2.12 | frmC or frmB | -
3,4-Dihydroxy-2-butanone-4-phosphate synthase | D-Ribulose 5-phosphate -> 3,4-dihydroxy-2-butanone 4-phosphate + Formate + H+ | cytosol | 4.1.99.12 | ribB | -
Riboflavin synthase | 4-(1-D-Ribitylamino)-5-aminouracil + 3,4-dihydroxy-2-butanone 4-phosphate -> 6,7-Dimethyl-8-(1-D-ribityl)lumazine + 2 H2O + Phosphate | cytosol | 2.5.1.9, 2.5.1.78 | ribC | -
Riboflavin synthase | 2 6,7-Dimethyl-8-(1-D-ribityl)lumazine -> 4-(1-D-Ribitylamino)-5-aminouracil + Riboflavin C17H20N4O6 | cytosol | 2.5.1.9 | ribE | -
Flavin reductase | H+ + NADPH + Riboflavin C17H20N4O6 -> NADP+ + Reduced riboflavin | cytosol | 1.5.1.41, 1.5.1.30 | fre or (cysI and cysJ) | -
Flavin reductase (NAD) | H+ + NADH + Riboflavin C17H20N4O6 -> NAD+ + Reduced riboflavin | cytosol | 1.5.1.41, 1.5.1.36 | fre | -
Riboflavin kinase | ATP C10H12N5O13P3 + Riboflavin C17H20N4O6 -> ADP C10H12N5O10P2 + FMN C17H19N4O9P + H+ | cytosol | 2.7.1.26 | ribF | -
FMN adenylyltransferase | ATP C10H12N5O13P3 + FMN C17H19N4O9P + H+ -> FAD + Diphosphate | cytosol | 2.7.7.2 | ribF | -
FMN reductase | FMN C17H19N4O9P + H+ + NADH -> Reduced FMN + NAD+ | cytosol | 1.5.1.41, 1.5.1.42, 1.5.1.36, 1.5.1.39, 1.5.1.- | ssuE or fre | -
FMN reductase | FMN C17H19N4O9P + H+ + NADPH -> Reduced FMN + NADP+ | cytosol | 1.5.1.38, 1.5.1.39, 1.5.1.- | fre or ssuE or (cysI and cysJ) | -
GTP cyclohydrolase I | GTP C10H12N5O14P3 + H2O -> 2-Amino-4-hydroxy-6-(erythro-1,2,3-trihydroxypropyl)dihydropteridine triphosphate + Formate + H+ | cytosol | 3.5.4.16 | folE | -
Dihydroneopterin triphosphate pyrophosphatase | 2-Amino-4-hydroxy-6-(erythro-1,2,3-trihydroxypropyl)dihydropteridine triphosphate + H2O -> Dihydroneopterin monophosphate + H+ + Diphosphate | cytosol | 3.6.1.67 | mutT or nudB | -
Dihydroneopterin monophosphate dephosphorylase | Dihydroneopterin monophosphate + H2O -> Dihydroneopterin + Phosphate | cytosol | 3.6.1.- | - | -
Dihydroneopterin aldolase reversible | Dihydroneopterin <-> 6-hydroxymethyl dihydropterin + Glycolaldehyde | cytosol | 4.1.2.25 | folB | -
6-hydroxymethyl-dihydropterin pyrophosphokinase | 6-hydroxymethyl dihydropterin + ATP C10H12N5O13P3 -> 6-hydroxymethyl-dihydropterin pyrophosphate + AMP C10H12N5O7P + H+ | cytosol | 2.7.6.3 | folK | -
Dihydroneopterin epimerase | Dihydroneopterin <-> Dihydromonapterin | cytosol | - | folB | -
Dihydromonapterin reductase | Dihydromonapterin + H+ + NADPH -> NADP+ + Tetrahydromonapterin | cytosol | - | folM | -
6-carboxy-5,6,7,8-tetrahydropterin synthase | 2-Amino-4-hydroxy-6-(erythro-1,2,3-trihydroxypropyl)dihydropteridine triphosphate + H2O -> Acetaldehyde + 6-carboxy-5,6,7,8-tetrahydropterin + H+ + Inorganic triphosphate | cytosol | 4.1.2.50 | ygcM | -
7-deaza-7-carboxyguanine synthase | 6-carboxy-5,6,7,8-tetrahydropterin + H+ -> 7-deaza-7-carboxyguanine + Ammonium | cytosol | 4.3.99.3 | - | -
7-cyano-7-carbaguanine synthase | ATP C10H12N5O13P3 + 7-deaza-7-carboxyguanine + Ammonium -> ADP C10H12N5O10P2 + H2O + H+ + Phosphate + 7-cyano-7-carbaguanine | cytosol | 6.3.4.20 | queC | -
7-cyano-7-deazaguanine reductase | 3 H+ + 2 NADPH + 7-cyano-7-carbaguanine -> 2 NADP+ + 7-aminomethyl-7-deazaguanine | cytosol | 1.7.1.13 | queF | -
Cob(I)alamin adenosyltransferase | ATP C10H12N5O13P3 + Cob(I)alamin + H+ <-> Adenosylcobalamin + Inorganic triphosphate | cytosol | 2.5.1.17 | btuR | -
Cobinamide adenyltransferase | ATP C10H12N5O13P3 + Cobinamide + H+ <-> Adenosyl cobinamide + Inorganic triphosphate | cytosol | 2.5.1.17 | btuR | -
Adenosyl cobinamide kinase | Adenosyl cobinamide + ATP C10H12N5O13P3 -> Adenosyl cobinamide phosphate + ADP C10H12N5O10P2 + H+ | cytosol | 2.7.1.156 | cobU | -
Adenosyl cobinamide phosphate guanyltransferase | Adenosyl cobinamide phosphate + GTP C10H12N5O14P3 + H+ -> Adenosine-GDP-cobinamide + Diphosphate | cytosol | 2.7.7.62 | cobU | -
Adenosylcobalamin 5'-phosphate synthase | Adenosine-GDP-cobinamide + N1-(alpha-D-ribosyl)-5,6-dimethylbenzimidazole -> Adenosylcobalamin + GMP C10H12N5O8P + H+ | cytosol | 2.7.8.26 | cobS | -
Adenosylcobalamin phosphate synthase | N1-(5-Phospho-alpha-D-ribosyl)-5,6-dimethylbenzimidazole + Adenosine-GDP-cobinamide -> Adenosylcobalamin-phosphate + GMP C10H12N5O8P + H+ | cytosol | - | cobS | -
Adenosylcobalamin phosphate phosphatase | Adenosylcobalamin-phosphate [cytosol] + H2O [periplasm] -> Adenosylcobalamin [cytosol] + Phosphate [periplasm] | several | - | phpB | -
Dihydroneopterin triphosphate 2'-epimerase | 2-Amino-4-hydroxy-6-(erythro-1,2,3-trihydroxypropyl)dihydropteridine triphosphate <-> Dihydromonapterin-triphosphate | cytosol | 5.1.99. | folX | -
GTP diphosphokinase | ATP C10H12N5O13P3 + GTP C10H12N5O14P3 -> AMP C10H12N5O7P + Guanosine 3'-diphosphate 5'-triphosphate + H+ | cytosol | 2.7.6.5 | relA | -
Guanosine 3'-diphosphate 5'-triphosphate 3'-diphosphatase | Guanosine 3'-diphosphate 5'-triphosphate + H2O -> GTP C10H12N5O14P3 + Diphosphate | cytosol | 3.1.7.2 | spoT | -
Guanosine-5'-triphosphate,3'-diphosphate diphosphatase | Guanosine 3'-diphosphate 5'-triphosphate + H2O -> H+ + Phosphate + Guanosine 3',5'-bis(diphosphate) | cytosol | 3.6.1.40, 3.6.1.11 | gpp | -
Guanosine-3',5'-bis(diphosphate) 3'-diphosphatase | H2O + Guanosine 3',5'-bis(diphosphate) -> GDP C10H12N5O11P2 + Diphosphate | cytosol | 3.1.7.2 | spoT | -
Aspartate 1-decarboxylase | L-Aspartate + H+ -> Beta-Alanine + CO2 | cytosol | 4.1.1.15, 4.1.1.11 | panD | -
Pantothenate synthase | Beta-Alanine + ATP C10H12N5O13P3 + (R)-Pantoate -> AMP C10H12N5O7P + H+ + (R)-Pantothenate + Diphosphate | cytosol | 6.3.2.1 | panC | -
Pantothenate kinase | ATP C10H12N5O13P3 + (R)-Pantothenate -> D-4'-Phosphopantothenate + ADP C10H12N5O10P2 + H+ | cytosol | 2.7.1.33 | coaA | -
Phosphopantothenate-cysteine ligase | D-4'-Phosphopantothenate + CTP C9H12N3O14P3 + L-Cysteine -> N-((R)-4-Phosphopantothenoyl)-L-cysteine + CMP C9H12N3O8P + H+ + Diphosphate | cytosol | 6.3.2.5 | dfp | -
Phosphopantothenoylcysteine decarboxylase | N-((R)-4-Phosphopantothenoyl)-L-cysteine + H+ -> CO2 + Pantetheine 4'-phosphate | cytosol | 4.1.1.36 | dfp | -
Pantetheine-phosphate adenylyltransferase | ATP C10H12N5O13P3 + H+ + Pantetheine 4'-phosphate -> Dephospho-CoA + Diphosphate | cytosol | 2.7.7.3 | coaD | -
Dephospho-CoA kinase | ATP C10H12N5O13P3 + Dephospho-CoA -> ADP C10H12N5O10P2 + CoA + H+ | cytosol | 2.7.1.24 | coaE | -
Triphosphoribosyl-dephospho-CoA synthase | ATP C10H12N5O13P3 + Dephospho-CoA -> 2'-(5''-triphosphoribosyl)-3'-dephospho-CoA + Adenine | cytosol | 2.4.2.52 | citG | -
Hydroxyethylthiazole kinase | 4-Methyl-5-(2-hydroxyethyl)-thiazole + ATP C10H12N5O13P3 -> 4-Methyl-5-(2-phosphoethyl)-thiazole + ADP C10H12N5O10P2 + H+ | cytosol | 2.7.1.50 | thiM | -
Isochorismate synthase | Chorismate <-> Isochorismate | cytosol | 5.4.4.2 | menF | -
Isochorismatase | H2O + Isochorismate -> 2,3-Dihydro-2,3-dihydroxybenzoate + Pyruvate | cytosol | 3.3.2.1 | entB | -
2,3-dihydro-2,3-dihydroxybenzoate dehydrogenase | 2,3-Dihydro-2,3-dihydroxybenzoate + NAD+ <-> 2,3-Dihydroxybenzoate + H+ + NADH | cytosol | 1.3.1.28 | entA | -
2,3-dihydroxybenzoate adenylate synthase | 2,3-Dihydroxybenzoate + ATP C10H12N5O13P3 + H+ -> (2,3-Dihydroxybenzoyl)adenylate + Diphosphate | cytosol | 2.7.7.58 | entE | -
Enterochelin synthase | 3 (2,3-Dihydroxybenzoyl)adenylate + 3 L-seryl-AMP -> 6 AMP C10H12N5O7P + Enterochelin + 9 H+ | cytosol | - | entD | -
3-methyl-2-oxobutanoate hydroxymethyltransferase | 3-Methyl-2-oxobutanoate + H2O + 5,10-Methylenetetrahydrofolate -> 2-Dehydropantoate + 5,6,7,8-Tetrahydrofolate | cytosol | 2.1.2.11 | panB | -
2-dehydropantoate 2-reductase | 2-Dehydropantoate + H+ + NADPH -> NADP+ + (R)-Pantoate | cytosol | 1.1.1.169 | panE or ilvC | -
NAD kinase | ATP C10H12N5O13P3 + NAD+ -> ADP C10H12N5O10P2 + H+ + NADP+ | cytosol | 2.7.1.23 | yfjB | -
NAD synthase (nh3) | ATP C10H12N5O13P3 + Deamino-NAD+ + Ammonium -> AMP C10H12N5O7P + H+ + NAD+ + Diphosphate | cytosol | 6.3.5.1, 6.3.1.5 | nadE | -
Chorismate pyruvate lyase | Chorismate -> 4-Hydroxybenzoate + Pyruvate | cytosol | 4.1.3.40 | ubiC | -
Hydroxymethylpyrimidine kinase (ATP) | 4-Amino-5-hydroxymethyl-2-methylpyrimidine + ATP C10H12N5O13P3 -> 4-Amino-2-methyl-5-phosphomethylpyrimidine + ADP C10H12N5O10P2 + H+ | cytosol | 2.7.1.49 | thiD or pdxK | -
Phosphomethylpyrimidine kinase | 4-Amino-2-methyl-5-phosphomethylpyrimidine + ATP C10H12N5O13P3 -> 2-Methyl-4-amino-5-hydroxymethylpyrimidine diphosphate + ADP C10H12N5O10P2 | cytosol | 2.7.4.7 | thiD | -
2-Methyl-4-amino-5-hydroxymethylpyrimidine diphosphatase | 2-Methyl-4-amino-5-hydroxymethylpyrimidine diphosphate + H2O -> 4-Amino-2-methyl-5-phosphomethylpyrimidine + H+ + Phosphate | cytosol | - | cof or ymfB | -
NAD nucleosidase | H2O + NAD+ -> ADPribose C15H21N5O14P2 + H+ + Nicotinamide | cytosol | 3.5.1.-, 3.2.2.5, 3.2.2.6 | - | -
Nicotinamidase | H2O + Nicotinamide -> Nicotinate + Ammonium | cytosol | 3.5.1.19 | pncA | -
Nicotinic acid mononucleotide pyrophosphorylase | ATP C10H12N5O13P3 + H2O + Nicotinate + 5-Phospho-alpha-D-ribose 1-diphosphate -> ADP C10H12N5O10P2 + Nicotinate D-ribonucleotide + Phosphate + Diphosphate | cytosol | 6.3.4.21 | pncB | -
Nicotinate-nucleotide dimethylbenzimidazole phosphoribosyltransferase | 5,6-Dimethylbenzimidazole + Nicotinate D-ribonucleotide -> N1-(5-Phospho-alpha-D-ribosyl)-5,6-dimethylbenzimidazole + H+ + Nicotinate | cytosol | 2.4.2.21 | cobT | -
Alpha-ribazole 5-phosphate phosphatase | N1-(5-Phospho-alpha-D-ribosyl)-5,6-dimethylbenzimidazole + H2O -> Phosphate + N1-(alpha-D-ribosyl)-5,6-dimethylbenzimidazole | cytosol | 3.1.3.73 | phpB | -
NADP phosphatase | H2O + NADP+ -> NAD+ + Phosphate | cytosol | 3.1.3.2, 3.1.3.-, 3.1.3.1 | - | -
Ribosylnicotinamide kinase | ATP C10H12N5O13P3 + N Ribosylnicotinamide C11H15N2O5 -> ADP C10H12N5O10P2 + H+ + NMN C11H14N2O8P | cytosol | 2.7.1.22 | nadR | -
Nicotinamide-nucleotide adenylyltransferase | ATP C10H12N5O13P3 + H+ + NMN C11H14N2O8P -> NAD+ + Diphosphate | cytosol | 2.7.7.18, 2.7.7.1 | nadR or nadD | -
Nicotinamide-nucleotide amidase | H2O + NMN C11H14N2O8P -> Ammonium + Nicotinate D-ribonucleotide | cytosol | 3.5.1.42 | - | -
NMN nucleosidase | H2O + NMN C11H14N2O8P -> H+ + Nicotinamide + Alpha-D-Ribose 5-phosphate | cytosol | 3.2.2.14 | - | -
4-amino-2-methyl-5-phosphomethylpyrimidine synthetase | 5-amino-1-(5-phospho-D-ribosyl)imidazole + H2O + NAD+ -> 4-Amino-2-methyl-5-phosphomethylpyrimidine + 2 Formate + 3 H+ + NADH | cytosol | - | thiC | -
L-aspartate oxidase | L-Aspartate + Ubiquinone-8 -> H+ + Iminoaspartate + Ubiquinol-8 | cytosol | - | nadB | -
Quinolinate synthase | Dihydroxyacetone phosphate + Iminoaspartate -> 2 H2O + H+ + Phosphate + Quinolinate | cytosol | 2.5.1.72 | nadA | -
Nicotinate-nucleotide diphosphorylase (carboxylating) | 2 H+ + 5-Phospho-alpha-D-ribose 1-diphosphate + Quinolinate -> CO2 + Nicotinate D-ribonucleotide + Diphosphate | cytosol | 2.4.2.19 | nadC | -
L-aspartate oxidase | L-Aspartate + Menaquinone 8 -> H+ + Iminoaspartate + Menaquinol 8 | cytosol | - | nadB | -
L-aspartate oxidase | L-Aspartate + Fumarate -> H+ + Iminoaspartate + Succinate | cytosol | 1.5.99 | nadB | -
L-aspartate oxidase | L-Aspartate + O2 -> Hydrogen peroxide + H+ + Iminoaspartate | cytosol | 1.4.3.16 | nadB | -
Cyclic pyranopterin monophosphate synthase | GTP C10H12N5O14P3 + H2O -> Cyclic pyranopterin monophosphate + Diphosphate | cytosol | 4.1.99.18 | moaA and moaC | -
1-Deoxy-D-xylulose kinase | ATP C10H12N5O13P3 + 1-deoxy-D-xylulose -> ADP C10H12N5O10P2 + 1-deoxy-D-xylulose 5-phosphate + H+ | cytosol | 2.7.1 | xylB | -
Erythrose 4-phosphate dehydrogenase | D-Erythrose 4-phosphate + H2O + NAD+ <-> 4-Phospho-D-erythronate + 2 H+ + NADH | cytosol | 1.2.1.72 | epd or gapA | -
Erythronate 4-phosphate (4per) dehydrogenase | 4-Phospho-D-erythronate + NAD+ <-> H+ + NADH + 2-Oxo-3-hydroxy-4-phosphobutanoate | cytosol | 1.1.1.290 | pdxB | -
2,3-dihydroxybenzoylserine hydrolase | 2,3-dihydroxybenzoylserine + H2O -> 2,3-Dihydroxybenzoate + L-Serine | cytosol | - | - | -
(L-seryl)adenylate synthase | ATP C10H12N5O13P3 + H+ + L-Serine <-> Diphosphate + L-seryl-AMP | cytosol | - | entF | -
GDP diphosphokinase | ATP C10H12N5O13P3 + GDP C10H12N5O11P2 -> AMP C10H12N5O7P + H+ + Guanosine 3',5'-bis(diphosphate) | cytosol | 2.7.6.5 | relA or spoT | -
Glutathione hydralase (periplasmic) | Reduced glutathione + H2O -> Cys Gly C5H10N2O3S + L-Glutamate | periplasm | 3.4.19.13 | ggt | -
GTP cyclohydrolase II (25drapp) | GTP C10H12N5O14P3 + 3 H2O -> 2,5-Diamino-6-(ribosylamino)-4-(3H)-pyrimidinone 5'-phosphate + Formate + 2 H+ + Diphosphate | cytosol | 3.5.4.25 | ribA | -
Diaminohydroxyphosphoribosylaminopryrimidine deaminase (25drapp) | 2,5-Diamino-6-(ribosylamino)-4-(3H)-pyrimidinone 5'-phosphate + H2O + H+ -> 5-Amino-6-(5'-phosphoribosylamino)uracil + Ammonium | cytosol | 3.5.4.26 | ribD | -
5-amino-6-(5-phosphoribosylamino)uracil reductase | 5-Amino-6-(5'-phosphoribosylamino)uracil + H+ + NADPH -> 5-Amino-6-(5'-phosphoribitylamino)uracil + NADP+ | cytosol | 1.1.1.193 | ribD | -
Pyrimidine phosphatase | 5-Amino-6-(5'-phosphoribitylamino)uracil + H2O -> 4-(1-D-Ribitylamino)-5-aminouracil + Phosphate | cytosol | 3.1.3.104, 3.1.3.- | - | -
Isochorismate synthase | Chorismate -> Isochorismate | cytosol | 5.4.4.2 | entC | -
FAD reductase | FAD + H+ + NADH -> FADH2 + NAD+ | cytosol | 1.5.1.37, 1.5.1.36, 1.5.1.45 | fre | -
FAD reductase | FAD + H+ + NADPH -> FADH2 + NADP+ | cytosol | 1.5.1.45, 1.5.1.30 | cysI and cysJ | -
Lipoate-ATP adenylate transferase | ATP C10H12N5O13P3 + Lipoate -> Lipoyl-AMP + Diphosphate | cytosol | 6.3.1.20, 2.7.7.63 | lplA | -
Lipoyl-adenylate protein ligase | Lipoyl-AMP -> AMP C10H12N5O7P + Lipoate (protein bound) | cytosol | - | lplA | -
Lipoyl(octanoyl) transferase | H+ + Octanoyl-ACP (n-C8:0ACP) -> Acyl carrier protein + Octanoate (protein bound) | cytosol | - | lipB | -
Malonyl-CoA methyltransferase | S-Adenosyl-L-methionine + Malonyl CoA C24H33N7O19P3S -> S-Adenosyl-L-homocysteine + Malonyl-CoA methyl ester | cytosol | - | bioC | -
3-Oxo-glutaryl-[ACP] methyl ester synthase | H+ + Malonyl-[acyl-carrier protein] + Malonyl-CoA methyl ester -> CO2 + CoA + 3-Oxo-glutaryl-[acyl-carrier protein] methyl ester | cytosol | - | fabH | -
3-Oxo-glutaryl-[ACP] methyl ester reductase | H+ + NADPH + 3-Oxo-glutaryl-[acyl-carrier protein] methyl ester -> 3-Hydroxyglutaryl-[acyl-carrier protein] methyl ester + NADP+ | cytosol | - | fabG | -
3-Oxo-glutaryl-[ACP] methyl ester dehydratase | 3-Hydroxyglutaryl-[acyl-carrier protein] methyl ester -> Enoylglutaryl-[acyl-carrier protein] methyl ester + H2O | cytosol | 4.2.1.59 | fabZ | -
Enoylglutaryl-[ACP] methyl ester reductase | Enoylglutaryl-[acyl-carrier protein] methyl ester + H+ + NADPH -> Glutaryl-[acyl-carrier protein] methyl ester + NADP+ | cytosol | 1.3.1.10 | fabI | -
3-Oxo-pimeloyl-[ACP] methyl ester synthase | Glutaryl-[acyl-carrier protein] methyl ester + H+ + Malonyl-[acyl-carrier protein] -> Acyl carrier protein + CO2 + 3-Oxo-pimeloyl-[acyl-carrier protein] methyl ester | cytosol | - | fabB | -
3-Oxo-pimeloyl-[ACP] methyl ester reductase | H+ + NADPH + 3-Oxo-pimeloyl-[acyl-carrier protein] methyl ester -> 3-Hydroxypimeloyl-[acyl-carrier protein] methyl ester + NADP+ | cytosol | - | fabG | -
3-Oxo-pimeloyl-[ACP] methyl ester dehydratase | 3-Hydroxypimeloyl-[acyl-carrier protein] methyl ester -> Enoylpimeloyl-[acyl-carrier protein] methyl ester + H2O | cytosol | 4.2.1.59 | fabZ | -
Enoylpimeloyl-[ACP] methyl ester reductase | Enoylpimeloyl-[acyl-carrier protein] methyl ester + H+ + NADPH -> NADP+ + Pimeloyl-[acyl-carrier protein] methyl ester | cytosol | 1.3.1.10 | fabI | -
Pimeloyl-[ACP] methyl ester esterase | H2O + Pimeloyl-[acyl-carrier protein] methyl ester -> Methanol + Pimeloyl-[acyl-carrier protein] | cytosol | 3.1.1.85 | bioH | -
NAD diphosphatase | H2O + NAD+ -> AMP C10H12N5O7P + 2 H+ + NMN C11H14N2O8P | cytosol | 3.6.1.22, 3.6.1.9 | nudC or ligA | -
Octanoate non-lipoylated apo domain ligase | ATP C10H12N5O13P3 + H+ + Octanoate (n-C8:0) -> AMP C10H12N5O7P + Octanoate (protein bound) + Diphosphate | cytosol | - | lplA | -
Thiamine kinase | ATP C10H12N5O13P3 + Thiamin -> ADP C10H12N5O10P2 + H+ + Thiamin monophosphate | cytosol | 2.7.1.89 | ycfN | -
Tyrosine lyase | S-Adenosyl-L-methionine + NADPH + L-Tyrosine -> P-Cresol + 5'-Deoxyadenosine + Dehydroglycine + H+ + L-Methionine + NADP+ | cytosol | 4.1.99.19 | thiG | -
Biotin sulfoxide reductase | D-biotin d-sulfoxide + H+ + NADH -> Biotin + H2O + NAD+ | cytosol | - | bisC | -
Nmn hydrolysis | H2O + NMN C11H14N2O8P -> Phosphate + N Ribosylnicotinamide C11H15N2O5 | extracellular space | 3.1.3.5, 3.1.3.- | ygcM | -
Biotin sulfoxide reductase | D-biotin d-sulfoxide + H+ + NADPH -> Biotin + H2O + NADP+ | cytosol | 1.-.-.- | bisC | -

Genes: acpT, acpS, pabC, pabA, pabB, ribB, folM, folA, folC, folP, ispA, mutT, nudB, coaE, panE, ilvC, hemH, fre, cysI, cysJ, ribF, ssuE, bioA, ribD, hemA, gltX, folE, relA, panD, pncA, cyoE, thiM, hemC, folK, panC, menF, ispE, idi, thiD, coaA, hemF, hemB, dfp, hemG, ispD, panB, coaD, yfjB, nadE, cysG, ribC, ribE, ubiC, pdxK, menE, menC, nadR, nadD, nadC, serC, pdxH, pdxY, thiE, nadA, gshA, gshB, hemX, hemD, hemE, thrC, cof, ymfB, glyA, ltaE, cobU, cobS, pfs, ubiE, thiC, bioF, nadB, moeA, mobA, mobB, bioB, btuR, queC, queF, ygcM, moaA, moaC, hemN, ispH, ubiG, bioD, dxr, dxs, entD, xylB, epd, gapA, entA, entE, menA, menB, ybgC, folB, folX, fabI, hemL, ytfE, spoT, gor, ggt, ribA, gpp, ubiA, iscS, iscU, cyaY, iscA, entC, entB, frmA, lplA, lipB, lipA, bioC, fldB, ispG, fldA, ispF, moaD, pncB, ygfJ, mogA, moaE, moeB, cobT, nudC, ligA, ispB, fabZ, fabG, fabH, ubiF, pdxA, pdxJ, ubiH, ubiD, ubiX, ubiB, fabB, ybhA, bioH, pdxB, yigL, phpB, sufB, sufC, sufD, sufE, sufS, sufA, menD, entF, frmC, frmB, yfbB, thiF, thiH, thiI, thiS, ycfN, thiL, citG, thiG, ispU, thrB, bisC